PCNA-PAF complex

Organism: Homo sapiens

Subunits
PCNA-associated factor (KIAA0101, UniProt Q15004). PCNA-binding protein that acts as a regulator of DNA repair during DNA replication. Following DNA damage, the interaction with PCNA is disrupted, facilitating the interaction between monoubiquitinated PCNA and the translesion DNA synthesis DNA polymerase eta (POLH) at stalled replisomes, facilitating the bypass of replication-fork-blocking lesions. Also acts as a regulator of centrosome number.
Proliferating cell nuclear antigen (PCNA, UniProt P12004)